Dmpk: innate immunity interactions
Curated in InnateDB. Organism: Mus musculus.

- Dmpk interacts with Irf8 (physical association; Dmpk dna). chromatin immunoprecipitation array, macrophage, ascites, PMID 21731497